N(7)-methylguanine-tRNA biosynthesis in Albidiferax ferrireducens (strain ATCC BAA-621 / DSM 15236 / T118) (Rhodoferax ferrireducens)

Class: tRNA modification

Member: tRNA (guanine-N(7)-)-methyltransferase, gene trmB (Rfer_1896), UniProt Q21X81, EC 2.1.1.33
  guanosine(46) in tRNA + S-adenosyl-L-methionine = N(7)-methylguanosine(46) in tRNA + S-adenosyl-L-homocysteine [RHEA:42708]
  Function: Catalyzes the formation of N(7)-methylguanine at position 46 (m7G46) in tRNA.
  Evidence for the pathway: by sequence model
